atraid, all-trans retinoic acid-induced differentiation factor (Danio rerio)

Lipid-related gene in the LIPID MAPS Proteome Database (LMP011976). Gene ID 553468. UniProt A3KNS9.

Synonyms: apr3; APR-3; si:ch211-101l18.3
GO process: cell differentiation (IEA); negative regulation of cyclin catabolic process (ISS); negative regulation of osteoblast proliferation (ISS); positive regulation of bone mineralization (ISS); positive regulation of osteoblast differentiation (ISS); regulation of gene expression (ISS)
GO component: integral component of membrane (IEA); nuclear envelope (ISS); perinuclear region of cytoplasm (ISS); plasma membrane (IEA)
Domains: EGF-like, conserved site